MNXR158406: Prostaglandin-Endoperoxide Synthase

Reaction: prostaglandin G2 = prostaglandin H2 + H2O
Not balanced or not checked.
Compounds:
- prostaglandin G2 (MNXM1103934; chebi:82629), C20H31O6, charge -1, SMILES CCCCC[C@@H](/C=C/[C@@H]1[C@@H](C/C=C\CCCC(=O)[O-])[C@@H]2C[C@H]1OO2)OO
- prostaglandin H2 (MNXM730289; chebi:57405), C20H31O5, charge -1, SMILES CCCCC[C@H](O)/C=C/[C@@H]1[C@@H](C/C=C\CCCC(=O)[O-])[C@@H]2C[C@H]1OO2
- H2O (WATER; mnx:WATER), H2O, charge 0, SMILES [H]O[H]

The same reaction in each source database:
- BiGG HMR_1307 (Prostaglandin-Endoperoxide Synthase): H2O H2O + Prostaglandin H2 = 2 H+ + Prostaglandin-g2
